tshr (ZFIN:ZDB-GENE-110524-4)
Organism: Danio rerio
Type: Gene Ontology causal activity model

Annotated activities:
- tshr acts causally upstream of or within skeletal system development [mutant phenotype: PMID 28884682]
- tshr has thyroid-stimulating hormone receptor activity [direct assay: PMID 21737742]